AVPR2: innate immunity interactions
Curated in InnateDB. Organism: Homo sapiens.

GPRASP1 interacts with AVPR2 (physical association). pull down, PMID 15452121
SNX1 interacts with AVPR2 (physical association). pull down, PMID 15452121